Candidate Homo sapiens genes, from OCR of the figure and alias matching: RHO, LATS2, LATS1, TAOK2, TAOK3, TAOK1, MST1, SAV1
Candidate Mus musculus genes, from OCR of the figure and alias matching: Rho, Lats2, Lats1, Taok2, Taok3, Taok1, Mst1, Sav1

Caption: YAP and TAZ mechanotransduction in stem cell biology. A variety of mechanisms of YAP/TAZ regulation via the Hippo pathway and cross-talk with other signaling pathways have been identified. YAP/TAZ, yes-associated protein/transcriptional coactivator with PDZ-binding motif; F-actin, filamentous actin; TAOK, TAO kinase; SAV, Salvador family WW-domain-containing protein; LATS, large tumor suppressor kinase; MOB, MOB kinase activator; TEAD, the transcriptional enhanced associate domain; MAP4K4, Mitogen-activated protein kinase kinase kinase kinase 4; MST1/2, macrophage stimulating 1/2.
Paper: Regulation and mechanism of YAP/TAZ in the mechanical microenvironment of stem cells. Ying Li, et al. Mol Med Rep. 2021 Jul;24(1):506. PMC8134874, F9
Pathway figure: Regulation and mechanism of YAP/TAZ in the mechanical microenvironment of stem cells
